Glycerophospholipid metabolism in Limosilactobacillus fermentum ATCC 14931
Subsystem of Koduru2022 - Lactobacillus fermentum ATCC 14931 (BioModels MODEL2210190004), a genome-scale metabolic model of Limosilactobacillus fermentum ATCC 14931. It holds 12 reactions and 18 genes.

1. CPS synthase complex,  LPL specific (CRB)
   0.0027248 dTDP-6-deoxy-L-mannose + H2O + 0.73297 UDPglucose + 0.264305 UDPgalactose ⇌ CRB_LFE + 0.0027248 dTDP + 2 H+ + 0.997275 UDP  (cytoplasm)
   Genes: (COBRAProtein8 [HMPREF0511_RS08150] and COBRAProtein6 [HMPREF0511_RS08130] and COBRAProtein7 [HMPREF0511_RS08140]) or (COBRAProtein1 [HMPREF0511_RS03665] and COBRAProtein2 [HMPREF0511_RS03670] and COBRAProtein3 [HMPREF0511_RS03675] and COBRAProtein5 [HMPREF0511_RS03700]) or COBRAProtein9 [HMPREF0511_RS08210] or COBRAProtein4 [HMPREF0511_RS03685]

2. CDP-acylglycerol synthetase (ASYN), EC 2.7.7.41
   0.01 agly3p_LFE + CTP + H+ ⇌ 0.01 cdpmag_LFE + Diphosphate  (cytoplasm)
   Genes: COBRAProtein11 [HMPREF0511_RS02230]

3. CDP-Diacylglycerol synthetase (LPL specific) (DASYN), EC 2.7.7.41
   CTP + H+ + 0.01 pa_LFE ⇌ 0.01 cdpdag_LFE + Diphosphate  (cytoplasm)
   Genes: COBRAProtein11 [HMPREF0511_RS02230]

4. Phosphatidylglycerol phosphate phosphatase (LPL specific) (PGPP), EC 3.1.3.27
   H2O + 0.01 pgp_LFE → 0.01 pg_LFE + Phosphate  (cytoplasm)
   Genes: COBRAProtein24 [HMPREF0511_RS05215]

5. Cardiolipin Synthase (LPL specific) (CLPNS), EC 2.7.8.41
   0.02 pg_LFE ⇌ 0.01 clpn_LFE + Glycerol  (cytoplasm)
   Genes: COBRAProtein12 [HMPREF0511_RS03410] or COBRAProtein13 [HMPREF0511_RS04480]

6. glycerol kinase (GLYK), EC 2.7.1.30
   ATP + Glycerol → ADP + sn-Glycerol 3-phosphate + H+  (cytoplasm)
   Genes: COBRAProtein267 [HMPREF0511_RS06255]

7. glycerol-3-phosphate dehydrogenase (NAD) (G3PD1), EC 1.1.1.94
   sn-Glycerol 3-phosphate + NAD+ ⇌ Dihydroxyacetone phosphate + H+ + NADH  (cytoplasm)
   Genes: COBRAProtein220 [HMPREF0511_RS04075]

8. glycerol 3 phosphate dehydrogenase NADP (G3PD2), EC 1.1.1.94
   sn-Glycerol 3-phosphate + NADP+ → Dihydroxyacetone phosphate + H+ + NADPH  (cytoplasm)
   Genes: COBRAProtein220 [HMPREF0511_RS04075]

9. glycerol NAD 2 oxidoreductase (GLYCDx), EC 1.1.1.6
   Glycerol + NAD+ ⇌ Dihydroxyacetone + H+ + NADH  (cytoplasm)
   Genes: COBRAProtein507 [HMPREF0511_RS02445]

10. Glycerophosphodiester phosphodiesterase (sn-Glycero-3-phosphocholine) (GPDDA1), EC 3.1.4.46
   sn-Glycero-3-phosphocholine + H2O → Choline + sn-Glycerol 3-phosphate + H+  (cytoplasm)
   Genes: COBRAProtein275 [HMPREF0511_RS03430]

11. UDP glucosyltransferase (UGT1)
   0.01 dag_LFE + UDPglucose → H+ + 0.01 m12dg_LFE + UDP  (cytoplasm)
   Genes: COBRAProtein488 [HMPREF0511_RS02760]

12. UDP glucosyltransferase (UGT2)
   0.01 m12dg_LFE + UDPglucose → 0.01 d12dg_LFE + H+ + UDP  (cytoplasm)
   Genes: COBRAProtein488 [HMPREF0511_RS02760]